Chlorodiphenyl (54% Chlorine)
Bos taurus, Comparative Toxicogenomics Database, MeSH D020111

Chlorodiphenyl (54% Chlorine) results in increased expression of mRNA:
- BAX (PMID 16322545)

Chlorodiphenyl (54% Chlorine) results in decreased expression of mRNA:
- BCL2 (PMID 16322545)
